Pathway: L-methionine biosynthesis via de novo pathway
Organism: Paraburkholderia phymatum (strain DSM 17167 / CIP 108236 / LMG 21445 / STM815) (Burkholderia phymatum)

Class: Amino-acid biosynthesis

Sub-pathway: L-methionine from L-homocysteine (MetE route)
Step 1 of 1: 5-methyltetrahydropteroyltriglutamate--homocysteine methyltransferase, gene metE (Bphy_5470), UniProt B2JNZ4, EC 2.1.1.14
  5-methyltetrahydropteroyltri-L-glutamate + L-homocysteine = tetrahydropteroyltri-L-glutamate + L-methionine [RHEA:21196]
  Cofactors: Zn(2+)
  Function: Catalyzes the transfer of a methyl group from 5-methyltetrahydrofolate to homocysteine resulting in methionine formation.
  Evidence for the pathway: by sequence model

Sub-pathway: O-succinyl-L-homoserine from L-homoserine
Step 1 of 1: Homoserine O-succinyltransferase, gene metXS (Bphy_0061), UniProt B2JJW9, EC 2.3.1.46
  L-homoserine + succinyl-CoA = O-succinyl-L-homoserine + CoA [RHEA:22008]
  Location: Cytoplasm
  Function: Transfers a succinyl group from succinyl-CoA to L-homoserine, forming succinyl-L-homoserine.
  Evidence for the pathway: by sequence model
